MNXR123280: reaction in the MetaNetX namespace

Reaction: biotin + an oxidized thioredoxin + H2O = biotinate sulfoxide + a reduced thioredoxin
Mass and charge balanced.
Compounds:
- biotin (MNXM304; chebi:57586), C10H15N2O3S, charge -1, SMILES O=C([O-])CCCC[C@@H]1SC[C@@H]2NC(=O)N[C@@H]21
- an oxidized thioredoxin (MNXM729078; metacycM:Ox-Thioredoxin), C10H12N4O4S2*4, charge 0, SMILES [*]NC1CSSCC(C([*])=O)NC(=O)C([*])NC(=O)C([*])NC1=O
- H2O (WATER; mnx:WATER), H2O, charge 0, SMILES [H]O[H]
- biotinate sulfoxide (MNXM3932; chebi:62046), C10H15N2O4S, charge -1, SMILES O=C([O-])CCCC[C@H]1[C@H]2NC(=O)N[C@H]2CS1=O
- a reduced thioredoxin (MNXM741335; metacycM:Red-Thioredoxin), C10H14N4O4S2*4, charge 0, SMILES [*]NC(CS)C(=O)NC([*])C(=O)NC([*])C(=O)NC(CS)C([*])=O
EC numbers: 1.8.4

The same reaction in each source database:
- MetaCyc RXN0-6277: d-biotin d-sulfoxide + a reduced thioredoxin => biotin + an oxidized thioredoxin + H2O
